Ccr9 (MGI:MGI:1341902)
Organism: Mus musculus
Type: Gene Ontology causal activity model

Annotated activities:
- Ccr9 has C-C chemokine receptor activity [direct assay: PMID 10623805]
- Ccr9 acts causally upstream of or within chemotaxis [direct assay: PMID 10623805]
- Ccr9 acts causally upstream of or within CD8-positive, gamma-delta intraepithelial T cell differentiation [mutant phenotype: PMID 25348153]
- Ccr9 has protein binding; input Ccl25 [physical interaction: PMID 10623805]